Relations of Homo sapiens AATF in Comparative Toxicogenomics Database, through Pathway Commons
Gene-to-gene relations here were derived automatically, often by joining two papers through a shared chemical. They need not mean that one gene acts on the other.

AATF has its expression controlled by MIR2909 [PMID 23562784]; PARP1 [PMID 26822515]; TP53 [PMID 19946333].
AATF has its state changed by OGA.
AATF is affected by 4,4'-sulfonyldiphenol [PMID 31601247]; CGP 52608 [PMID 28238834]; FR900359 [PMID 37730182]; N(alpha)-methyl-L-tryptophan [PMID 31054353]; Resveratrol [PMID 25311616]; Selenium [PMID 19244175]; aflatoxin B1 [PMID 27153756]; alpha phellandrene [PMID 25075043]; beauvericin [PMID 29203277]; benzo[a]pyrene [PMID 27901495]; bisphenol A [PMID 21786754, 25181051, 30903817]; cadmium atom [PMID 35301059]; coumarin [PMID 35688186]; cyclosporin A [PMID 25562108]; enzyme inhibitor [PMID 23301498]; hydroquinone [PMID 26822515]; ivermectin [PMID 32959892]; ozone [PMID 35430440]; ribonucleotide; rotenone [PMID 33512557]; sodium arsenite [PMID 23562784]; valproic acid [PMID 29154799].
AATF is in a complex with RORA.